# TRAM1
Organism: Homo sapiens
Identifier: Q15629
Protein name: Translocating chain-associated membrane protein 1

Regulation collected from pathway and interaction resources:
Signalling regulators without a cited paper, each activates TRAM1: TLR4 [KEGG]
AR (Androgen receptor) regulates transcription of TRAM1 [HTRIdb; PMID 20610535]
Binding partners, no direction known: BCAP31 [IntAct, Lit-BM-17; PMID 18555783]; ESR1 [HINT, Lit-BM-17; PMID 11014206, 12612084]

Intercellular roles and location: intracellular, transmembrane